β-carotene biosynthesis (engineered)

Source: MetaCyc pathway diagram

Identifier: PWY-7393

Processes:
1. 2 GGPP => diphosphate + prephytoene diphosphate
   catalysed by: GRMZM2G300348; CrtB; phytoene synthase; chloroplastic phytoene synthase [thylakoid membrane]
2. prephytoene diphosphate => 15-cis-phytoene + diphosphate
   catalysed by: GRMZM2G300348; CrtB; phytoene synthase; chloroplastic phytoene synthase [thylakoid membrane]
3. A + 15-cis-phytoene => A(H2) + all-trans phytofluene
   catalysed by: NCU00552; CrtI (needs or is activated by FAD) (inhibited by diphenylamine); CrtI
4. all-trans phytofluene + A => all-trans-ζ-carotene + A(H2)
   catalysed by: NCU00552; CrtI (needs or is activated by FAD) (inhibited by diphenylamine); CrtI
5. all-trans-ζ-carotene + A => all-trans neurosporene + A(H2)
   catalysed by: CarC; CrtI (needs or is activated by FAD) (inhibited by diphenylamine); CrtI; NCU00552
6. A + all-trans neurosporene => all-trans-lycopene + A(H2)
   catalysed by: CarC; CrtI; NCU00552
7. all-trans-lycopene => γ-carotene
   catalysed by: CruA; OSJNBb0031B09.22; chloroplastic/chromoplastic lycopene β cyclase; CrtY; lycopene β-cyclase (BLSMQ_3110, lycopene β-cyclase α subunit); lycopene β cyclase [plastid]; bifunctional phytoene synthase/lycopene cyclase; lycopene β-cyclase
8. γ-carotene => β-carotene
   catalysed by: CrtY; CruA; lycopene β cyclase [plastid]; OSJNBb0031B09.22; CruB; chloroplastic/chromoplastic lycopene β cyclase; lycopene β-cyclase; bifunctional phytoene synthase/lycopene cyclase; lycopene β-cyclase (BLSMQ_3110, lycopene β-cyclase α subunit)
